H3K9-unmet (Histone H3 lysine 9 unmethylated)
Signalling relations curated in SPIKE. Organism: Homo sapiens.

- Member of: H3 (complex)
- Upstream: H3K9-met activates (+) H3K9-unmet. Unreal regulation im the aim for map creation
- Upstream: SUV39H1 activates (+) the regulation of H3K9-met by H3K9-unmet by methylation, acting on H3K9-unmet [Shi 2007, PMID 17909537]
- Upstream: SUV39H2 activates (+) the regulation of H3K9-met by H3K9-unmet by methylation, acting on H3K9-unmet [Shi 2007, PMID 17909537]
- Upstream: ATG9A activates (+) the regulation of H3K9-met by H3K9-unmet by methylation, acting on H3K9-unmet [Shi 2007, PMID 17909537]
- Upstream: SETDB1 activates (+) the regulation of H3K9-met by H3K9-unmet by methylation, acting on H3K9-unmet [Shi 2007, PMID 17909537]
- Upstream: PRDM2 activates (+) the regulation of H3K9-met by H3K9-unmet by methylation, acting on H3K9-unmet [Shi 2007, PMID 17909537]
- Upstream: EHMT1 activates (+) the regulation of H3K9-met by H3K9-unmet by methylation, acting on H3K9-unmet [Wu 2010, PMID 20084102]
- Upstream: ASH1L activates (+) the regulation of H3K9-met by H3K9-unmet by methylation, acting on H3K9-unmet [Wu 2010, PMID 20084102]
- Downstream: H3K9-unmet activates (+) H3K9-met. Unreal regulation im the aim for map creation